Reaction: O2 + 4-Hydroxyanisole <-> H2O + 3-Methoxycatechol (SABIO-RK)

Agaricus bisporus: monophenol monooxygenase (EC 1.14.18.1).
  4-Hydroxyanisole + O2 => H2O + 3-Methoxycatechol; rate law Michaelis-Menten; pH 6.8, 25 °C; Km(4-Hydroxyanisole) 8e-05 ± 3e-06 M, kcat 184.2 ± 6.1 s^-1, concentration(unknown compound) 3.8e-09 M, kcat/Km(4-Hydroxyanisole) 2.3e+06 ± 1.62e+05 M^-1 s^-1, Vmax 7e-07 ± 5.167e-08 M s^-1